Reaction: O-[S-(11Z,23Z-dotetracontadienoylpantetheine)-4'-phosphoryl]-L-serine residue + Malonyl-acyl-carrierprotein- = O-[S-3-oxo-(13Z,25Z-tetratetracontadienoylpantetheine)-4'-phosphoryl]-L-serine residue + CO2 + Holo-ACP-Synthases
Not balanced or not checked.

The same reaction in each source database:
- ModelSEED: Malonyl-acyl-carrierprotein- + a cis,cis-delta11,23-C42:2-[acp] = CO2 + Holo-ACP-Synthases + a cis,cis-delta13,25-3-oxo-C44:2-[acp]

Names: cis,cis-delta13,25-3-oxo-C44:2-[acyl-carrier protein] synthase; RXN1G-32.c; beta-ketoacyl-[acyl-carrier-protein] synthase II
EC numbers: 2.3.1.179 (beta-ketoacyl-[acyl-carrier-protein] synthase II)
Source identifiers: ModelSEED rxn26622
MetaNetX MNXR177828
